AMP biosynthesis via salvage pathway in Streptococcus pyogenes serotype M18 (strain MGAS8232)

Class: Purine metabolism

Sub-pathway: AMP from ADP
Step 1 of 1: Adenylate kinase, gene adk (spyM18_0074), UniProt Q8P2Z4, EC 2.7.4.3
  AMP + ATP = 2 ADP [RHEA:12973]
  Location: Cytoplasm
  Evidence for the pathway: by sequence model

Sub-pathway: AMP from adenine
Step 1 of 1: Adenine phosphoribosyltransferase, gene apt (spyM18_0984), UniProt P63548, EC 2.4.2.7
  AMP + diphosphate = 5-phospho-alpha-D-ribose 1-diphosphate + adenine [RHEA:16609]
  Location: Cytoplasm
  Evidence for the pathway: by sequence model
